iAB_RBC_283: Methionine Salvage
Organism: Homo sapiens
5 reactions and 3 genes.

1. 5-methylthioribose-1-phosphate isomerase (MTRI), EC 5.3.1.23
   5-Methylthio-5-deoxy-D-ribose 1-phosphate <-> 5-Methylthio-5-deoxy-D-ribulose 1-phosphate  (cytosol)

2. 5-Methylthio-5-deoxy-D-ribulose 1-phosphate dehydratase (MDRPD), EC 4.2.1.109
   5-Methylthio-5-deoxy-D-ribulose 1-phosphate -> 2,3-diketo-5-methylthio-1-phosphopentane + H2O  (cytosol)

3. Enolase-phosphatase E1 (ENOPH), EC 3.1.3.77
   2,3-diketo-5-methylthio-1-phosphopentane + H2O -> 1,2-Dihydroxy-5-(methylthio)pent-1-en-3-one + Phosphate  (cytosol)
   Genes: ENOPH1

4. 1;2-dihydroxy-3-keto-5-methylthiopentene dioxygenase (ARD), EC 1.13.11.54
   1,2-Dihydroxy-5-(methylthio)pent-1-en-3-one + O2 -> 2-keto-4-methylthiobutyrate + Formate + 2 H+  (cytosol)
   Genes: ADI1

5. 2-keto-4-methylthiobutyrate transamination (UNK3), EC 2.6.1.57, 2.6.1.5
   2-keto-4-methylthiobutyrate + L-Glutamate -> 2-Oxoglutarate + L-Methionine  (cytosol)
   Genes: TAT

Genes: TAT, ENOPH1, ADI1